plaunotol
Homo sapiens, Comparative Toxicogenomics Database, MeSH C047686

Plaunotol results in decreased expression of protein:
- TNF (PMID 10215738)

Interactions in context:
- plaunotol inhibits the reaction [N-Formylmethionine Leucyl-Phenylalanine results in increased expression of ITGAM protein] (PMID 10215738)
- plaunotol inhibits the reaction [N-Formylmethionine Leucyl-Phenylalanine results in increased expression of ITGB2 protein] (PMID 10215738)
